microRNA: dme-miR-315-5p
Species: Drosophila melanogaster
Database: miRTarBase
Content: experimentally tested microRNA to target interactions; genes are those of the organism named

Repressed targets with strong evidence (2):
- Axn (Axin): Luciferase reporter assay (site cuggagaagcuauuuccgacaaaucaaaag, guucuauucaacucgacaaaaaaucaaaag); PMID 17989227
- Notum (notum): Luciferase reporter assay (site ucauucgcauucugcaaucauaaucaaaga, auugcguaccugugcaacgaaaaucaaaua); PMID 17989227
